USP9Y (Homo sapiens): relations recorded in Comparative Toxicogenomics Database

USP9Y is affected by S-(1,2-dichlorovinyl)-L-cysteine [PMID 35811015]; aflatoxin B1 [PMID 27153756]; arsenite(3-) [PMID 23974009]; benzo[a]pyrene [PMID 20106945, 21632981]; butanal [PMID 26079696]; caffeine [PMID 35688186]; chromium atom [PMID 21437242]; cyclosporin A [PMID 25562108]; doxorubicin [PMID 29803840]; formaldehyde [PMID 23649840]; lipopolysaccharide [PMID 35811015]; potassium chromate [PMID 22714537].